Key genes analysis in the AD
Identification of potential specific biomarkers and key signaling pathways between osteogenic and adipogenic differentiation of hBMSCs for osteoporosis therapy. Jianjun Wu, et al. J Orthop Surg Res. 2020;15:437. PMC7510089, F5

Key genes analysis in the AD. a–c Network representation of the protein-protein interactions (PPI) between the top 20 genes of the DEGs in different time points in the AD by the Between mode using cytoHubba app in the Cytoscape. The node’s colors donated the clustering coefficient, and the brighter the color, the higher the clustering, which meant stronger interaction (range from red (high) to yellow (low)), while the size of each node represented node degree distribution. d–f PPI visualization of networks with the DEGs enriched in the hub pathway (Rap1 signaling pathway) of the AD, the color, and size of each point meant as the same meaning as above. a, d 2d vs 0d; b, e 3d vs 0d; c, f 4d vs 0d

Candidate Homo sapiens genes, from OCR of the figure and alias matching: CAT, JUN, CD44, PPARG, CXCL8, RAC2, IL6, CCND1, CDK1, FGF2, MYC, VEGFA, PARG, PTEN, CXCL12, STAT3, ADCY7, KITLG, ANGPT2, KIT, NGF, ANGPT1, PRKCA, VEGFC, FGF7, PIK3R1, RAPGEF1, TEK, PDGFC, EPHA2, FGF5, PDGFD, ADCY3
